L-methionine biosynthesis via de novo pathway in Synechococcus elongatus (strain ATCC 33912 / PCC 7942 / FACHB-805) (Anacystis nidulans R2)

Class: Amino-acid biosynthesis

Sub-pathway: O-acetyl-L-homoserine from L-homoserine
Step 1 of 1: Homoserine O-acetyltransferase, gene metAA (Synpcc7942_0371), UniProt Q31RB6, EC 2.3.1.31
  L-homoserine + acetyl-CoA = O-acetyl-L-homoserine + CoA [RHEA:13701]
  Location: Cytoplasm
  Function: Transfers an acetyl group from acetyl-CoA to L-homoserine, forming acetyl-L-homoserine.
  Evidence for the pathway: by sequence model
